# Grm8 (glutamate receptor, metabotropic 8)

Organism: Mus musculus
Source: PhosphoSitePlus regulatory sites

Modified sites with a known effect (1):
- K882 sumoylation: DRPNGEVkSELCESL | process: signaling pathway regulation | note: GPCR signaling | PMID 16144832

Protein type: GPCR, family 3; Membrane protein, integral; Membrane protein, multi-pass; Receptor, GPCR
UniProt: P47743
